Rv2034 regulon
Mycobacterium tuberculosis H37Rv, CoryneRegNet 7

Regulator gene: ArsR family HTH-type transcriptional repressor

Activated targets (12):
- Rv1000c, hypothetical protein: experimental (Minch et al. 2015), PMID 25581030
- Rv1251c, hypothetical protein: site TCAACTGCTC, experimental (Minch et al. 2015), PMID 25581030
Operon starting at Rv1624c
  - cya (Rv1625c), adenylate cyclase: experimental (Minch et al. 2015), PMID 25581030
- vapC12 (Rv1720c), ribonuclease VapC12: site TCAGCTGATC, experimental (Minch et al. 2015), PMID 25581030
- Rv1816, HTH-type transcriptional regulator: site TGATCGCCG, experimental (Minch et al. 2015), PMID 25581030
- Rv1922, lipoprotein: site TCAGCTCGA, experimental (Minch et al. 2015), PMID 25581030
Operon starting at Rv2028c
  - Rv2034, ArsR family HTH-type transcriptional repressor: site TGCTTGCCG, experimental (Minch et al. 2015), PMID 25581030
- Rv2432c, hypothetical protein: site TCGGGTTATCGACGA and TCGGGTTATCGACGA, experimental (Minch et al. 2015), PMID 25581030
Operon starting at Rv2648
  - Rv2650c, prophage protein: site GGTTCATCGCCGA, experimental (Minch et al. 2015), PMID 25581030
- moaA1 (Rv3109), cyclic pyranopterin monophosphate synthase: site GTCGGCTCATCGC, experimental (Minch et al. 2015), PMID 25581030
- phyA (Rv3397c), phytoene synthase: site TGGTCGACGA, experimental (Minch et al. 2015), PMID 25581030
- Rv3488, hypothetical protein: experimental (Minch et al. 2015), PMID 25581030

Repressed targets (19):
Operon starting at Rv0196
  - mmpL11 (Rv0202c), transmembrane transport protein MmpL11: experimental (Minch et al. 2015), PMID 25581030
- Rv0356c, hypothetical protein: experimental (Minch et al. 2015), PMID 25581030
- Rv0481c, hypothetical protein: site TCGGC-CGA, experimental (Minch et al. 2015), PMID 25581030
- Rv0537c, integral membrane protein: site TGGTCGCCGA, experimental (Minch et al. 2015), PMID 25581030
- Rv0538, membrane protein: site TGGC-CGGC, experimental (Minch et al. 2015), PMID 25581030
- uvrD1 (Rv0949), ATP-dependent DNA helicase UvrD: site GGCTAGACGCCG, experimental (Minch et al. 2015), PMID 25581030
- Rv1812c, dehydrogenase: site GTCGGCTCA, experimental (Minch et al. 2015), PMID 25581030
Operon starting at Rv2498c
  - fadD35 (Rv2505c), fatty-acid--CoA ligase FadD35: site TCGGCTGG, experimental (Minch et al. 2015), PMID 25581030
- Rv2506, TetR family transcriptional regulator: site CGGCGATGA, experimental (Minch et al. 2015), PMID 25581030
- Rv3529c, hypothetical protein: experimental (Minch et al. 2015), PMID 25581030
- rpmH (Rv3924c), 50S ribosomal protein L34: experimental (Minch et al. 2015), PMID 25581030
- Rv0576, transcriptional regulator: site TCGTCGCCG, experimental (Minch et al. 2015), PMID 25581030
- Rv1192, hypothetical protein: experimental (Minch et al. 2015), PMID 25581030
Operon starting at Rv2609c
  - Rv2621c, transcriptional regulator: site GGGCTCGCCGA, experimental (Minch et al. 2015), PMID 25581030
- Rv2622, methyltransferase: site TaaccTGGTCGCTGA, experimental (Minch et al. 2015), PMID 25581030
Operon starting at Rv3028c
  - Rv3030, S-adenosylmethionine-dependent methyltransferase: experimental (Minch et al. 2015), PMID 25581030
Operon starting at Rv3827c
  - pheA (Rv3838c), prephenate dehydratase: site TCGGCTGGCCGAT, experimental (Minch et al. 2015), PMID 25581030
- parB (Rv3917c), chromosome partitioning protein ParB: site TCGGCtactT, experimental (Minch et al. 2015), PMID 25581030
- rnpA (Rv3923c), ribonuclease P protein component: experimental (Minch et al. 2015), PMID 25581030
